Relations of Homo sapiens SLC2A1 in PathBank, through Pathway Commons
Pathway Commons derived these pairs by rule from the database's reactions. Any PMIDs belong to those reactions, and may not test the pair.

SLC2A1 catalyses a step that follows the step catalysed by SLC2A2 [PMID 1701966, 1756912, 1918382, 2182619, 2656669, 3103217 and 48 more]; SLC2A4 [PMID 1701966, 1756912, 1918382, 2182619, 2656669, 3103217 and 48 more].